Phosphonate and phosphinate metabolism (SABIO-RK pathway)

1. Phosphoenolpyruvate <-> 3-Phosphonopyruvate
2. Acetyl-CoA + Demethylphosphinothricin <-> Coenzyme A + N-Acetyldemethylphosphinothricin
   phosphinothricin acetyltransferase (EC 2.3.1.183): Streptomyces hygroscopicus bar (P16426)
3. Acetyl-CoA + Phosphinothricin <-> Coenzyme A + N-Acetylphosphinothricin
   phosphinothricin acetyltransferase (EC 2.3.1.183): Streptomyces coelicolor bar (P21861); Streptomyces hygroscopicus bar (P16426)
4. L-Glutamate + 3-Phosphonopyruvate <-> 2-Oxoglutarate + 2-Amino-3-phosphonopropanoate
5. Pyruvate + (2-Aminoethyl)phosphonate <-> L-Alanine + 2-Phosphonoacetaldehyde
6. H2O2 + (2-Aminoethyl)phosphonate <-> Phosphate + Ethanolamine
7. (2-Aminoethyl)phosphonate <-> 2-Aminoethylphosphocholate
8. (2-Aminoethyl)phosphonate <-> N-Monomethyl-2-aminoethylphosphonate
9. CO2 + (2-Aminoethyl)phosphonate <-> 2-Amino-3-phosphonopropanoate
10. (2-Aminoethyl)phosphonate <-> 1-Hydroxy-2-aminoethylphosphonate
11. CTP + (2-Aminoethyl)phosphonate <-> Diphosphate + CMP-2-aminoethylphosphonate
12. Lipophosphonoglycan <-> 1-Hydroxy-2-aminoethylphosphonate
13. Diacylglycerol + CMP-N-trimethyl-2-aminoethylphosphonate <-> CMP + Diacylglyceryl-N-trimethyl-2-aminoethylphosphonate
14. Diacylglycerol + CMP-2-aminoethylphosphonate <-> CMP + Diacylglyceryl-2-aminoethylphosphonate
15. O2 + 2-Hydroxypropylphosphonate <-> H2O2 + Phosphonomycin
16. Vitamin B12 + 2-Hydroxypropylphosphonate <-> 2-Phosphonoacetaldehyde + Methylcobalamin
17. 1-Carboxyvinyl carboxyphosphonate <-> CO2 + 3-(Hydrohydroxyphosphoryl)pyruvate
18. 2-Phosphonoacetaldehyde + Reduced acceptor <-> Acceptor + 2-Hydroxyethylphosphonate
19. N-Acylsphingosine + CMP-2-aminoethylphosphonate <-> CMP + Ceramide 2-aminoethylphosphonate
20. N-Dimethyl-2-aminoethylphosphonate + Activated methyl group <-> N-Trimethyl-2-aminoethylphosphonate
21. CTP + N-Trimethyl-2-aminoethylphosphonate <-> Diphosphate + CMP-N-trimethyl-2-aminoethylphosphonate
22. ATP + Methylphosphonate <-> Adenine + alpha-D-Ribose 1-methylphosphonate 5-triphosphate
   alpha-D-ribose 1-methylphosphonate 5-triphosphate synthase (EC 2.7.8.37): Escherichia coli phnI (P16687)
23. H2O + 3-Phosphonopyruvate <-> Pyruvate + Phosphate
   phosphonopyruvate hydrolase (EC 3.11.1.3): Variovorax sp.
   activators (+): Mg2+
   inhibitors (-): Oxalate
24. 3-Phosphonopyruvate <-> CO2 + 2-Phosphonoacetaldehyde
   phosphonopyruvate decarboxylase (EC 4.1.1.82): Bacteroides fragilis
   activators (+): Mg2+
25. H2O + 2-Phosphonoacetaldehyde <-> Phosphate + Acetaldehyde
   phosphonoacetaldehyde hydrolase (EC 3.11.1.1): Bacillus cereus phnX (O31156)
   inhibitors (-): Tungstate; Vinyl sulfonate
   cofactors: Mg2+
26. 2-Phosphonoacetaldehyde <-> Phosphonoacetate
27. 2-Phosphonoacetaldehyde <-> Hydroxymethylphosphonate
28. N-Monomethyl-2-aminoethylphosphonate <-> N-Dimethyl-2-aminoethylphosphonate
29. Diacylglyceryl-2-aminoethylphosphonate <-> Diacylglyceryl-N-trimethyl-2-aminoethylphosphonate
30. H2O + alpha-D-Ribose 1-methylphosphonate 5-triphosphate <-> Diphosphate + alpha-D-Ribose 1-methylphosphonate 5-phosphate
   alpha-D-ribose 1-methylphosphonate 5-triphosphate diphosphatase (EC 3.6.1.63): Escherichia coli phnM (P16689)
31. H2O + Phosphonoacetate <-> Phosphate + Acetate
32. Hydroxymethylphosphonate <-> Phosphonoformate
33. Phosphonoformate <-> Bialaphos